One subsystem of iECIAI1_1343, a genome-scale metabolic model of Escherichia coli IAI1: 19 reactions and 18 genes.
The model file names no subsystems; reactions are grouped by the subsystem or pathway that their identifiers have in BiGG, VMH, KEGG or MetaCyc, so a group may be only a fragment of its pathway.

reaction | equation | compartment | EC | gene rule | PMID
DsbA protein reoxidation reaction (aerobic) | Periplasmic protein disulfide isomerase I (reduced) [periplasm] + Ubiquinone-8 [cytosol] → Periplasmic protein disulfide isomerase I (oxidized) [periplasm] + Ubiquinol-8 [cytosol] | several | - | dsbA and dsbB | -
DsbA protein reoxidation reaction (anaerobic) | Periplasmic protein disulfide isomerase I (reduced) [periplasm] + Menaquinone 8 [cytosol] → Periplasmic protein disulfide isomerase I (oxidized) [periplasm] + Menaquinol 8 [cytosol] | several | - | dsbA and dsbB | -
1-deoxy-d-xyluose transport | 1-deoxy-D-xylulose [extracellular space] ⇌ 1-deoxy-D-xylulose [periplasm] | several | - | phoE or ompN or ompC | -
Chitobiose transport via PTS | Chitobiose C16H28N2O11 [periplasm] + Phosphoenolpyruvate [cytosol] → Chitobiose-6-phosphate [cytosol] + Pyruvate [cytosol] | several | - | chbA and chbB and chbC and ptsH and ptsI | - Closed in the default model.
Nicotinamide riboside transport | N Ribosylnicotinamide C11H15N2O5 [periplasm] → N Ribosylnicotinamide C11H15N2O5 [cytosol] | several | - | pnuC | -
Octadecanoate transport via proton symport | H+ [periplasm] + Octadecanoate (n-C18:0) [periplasm] → H+ [cytosol] + Octadecanoate (n-C18:0) [cytosol] | several | - | vacJ | -
L-gulonate transport | L-gulonate [extracellular space] ⇌ L-gulonate [periplasm] | several | - | phoE or ompN or ompC | -
Tetradecanoate transport via proton symport | H+ [periplasm] + Tetradecanoate (n-C14:0) [periplasm] → H+ [cytosol] + Tetradecanoate (n-C14:0) [cytosol] | several | - | yfdC | -
Dodecanoate transport via proton symport | Dodecanoate (n-C12:0) [periplasm] + H+ [periplasm] → Dodecanoate (n-C12:0) [cytosol] + H+ [cytosol] | several | - | yfdC | -
Myo-inositol transport | H+ [periplasm] + Myo-Inositol [periplasm] → H+ [cytosol] + Myo-Inositol [cytosol] | several | - | - | -
Inositol transport in via proton symport | H+ [extracellular space] + Myo-Inositol [extracellular space] ⇌ H+ [cytosol] + Myo-Inositol [cytosol] | several | - | - | -
Octadecenoate transport via proton symport | H+ [periplasm] + Octadecenoate (n-C18:1) [periplasm] → H+ [cytosol] + Octadecenoate (n-C18:1) [cytosol] | several | - | vacJ | -
Glycine betaine transport via proton symport (periplasm) | Glycine betaine [periplasm] + H+ [periplasm] ⇌ Glycine betaine [cytosol] + H+ [cytosol] | several | - | proP | -
Hexadecanoate transport via proton symport | H+ [periplasm] + Hexadecanoate (n-C16:0) [periplasm] → H+ [cytosol] + Hexadecanoate (n-C16:0) [cytosol] | several | - | fadL | -
Tricarballylate transport into periplasm | Tricarballylate [extracellular space] → Tricarballylate [periplasm] | several | - | - | -
L-leucine transport in via sodium symport | L-Leucine [periplasm] + Sodium [periplasm] ⇌ L-Leucine [cytosol] + Sodium [cytosol] | several | - | brnQ | -
4-hydroxy-L-threonine transport | 4-Hydroxy-L-threonine [extracellular space] ⇌ 4-Hydroxy-L-threonine [periplasm] | several | - | phoE or ompN or ompC | -
Agmatine/putrescine antiporter (periplasm) | Agmatine [periplasm] + Putrescine [cytosol] ⇌ Agmatine [cytosol] + Putrescine [periplasm] | several | - | pheP | -
Cellobiose transport via PEP:Pyr PTS | Cellobiose [extracellular space] + Phosphoenolpyruvate [cytosol] → 6-Phospho-beta-D-glucosyl-(1,4)-D-glucose [cytosol] + Pyruvate [periplasm] | several | - | ECIAI1_1550 | -

Subsystem: Transport